Kinetic measurements of one enzymatic reaction
Enterococcus faecalis: Phosphotransferases with an alcohol group as acceptor (EC 2.7.1), aacA-aphD (P0A0C2). Source: Prodigious substrate specificity of AAC(6')-APH(2''), an aminoglycoside antibiotic resistance determinant in enterococci and staphylococci (PMID 10021417).
  - forward direction; rate law Michaelis-Menten; recombinant; pH 8; concentration(unknown compound) 0.02 mg/ml, concentration(ATP) 0.001 M, kcat/Km(Dibekacin) 9.4e+04 M^-1 s^-1, kcat 0.34 ± 0.02 s^-1, Km(Dibekacin) 3.6e-06 ± 8e-07 M

Reaction: ATP + Dibekacin <-> ADP + Dibekacin phosphate (SABIO-RK)